# Tropisetron (INN)
KEGG drug D02130
Also called: Navoban (TN)

Properties:
- Formula: C17H20N2O2
- Exact mass: 284.1525
- Mol weight: 284.35

Efficacy:
- Anti-emetic, Serotonin 5-HT3 receptor antagonist

Pathways of the targets:
- Serotonergic synapse (hsa04726)

Class:
- Gastrointestinal agent
- DG01489  5-HT3-receptor antagonist
- DG01762  Antiemetic

Classification:
- Anatomical Therapeutic Chemical (ATC) classification > A ALIMENTARY TRACT AND METABOLISM > A04 ANTIEMETICS AND ANTINAUSEANTS > A04A ANTIEMETICS AND ANTINAUSEANTS > A04AA Serotonin (5HT3) antagonists > A04AA03 Tropisetron
- Drug groups > Gastrointestinal agent > DG01489  5-HT3-receptor antagonist > DG00062  Tropisetron
- Drug groups > Gastrointestinal agent > DG01762  Antiemetic > DG00062  Tropisetron
- Target-based classification of drugs > Ion channels > Ligand-gated ion channels > Serotonin > HTR3

Comment:
- Same as: C13666
- ATC code: A04AA03
- Chemical structure group: DG00062

Cross-references:
- CAS: 89565-68-4
- PubChem: 7849191
- ChEBI: 32269
- PDB-CCD: TKT[PDBj]
- LigandBox: D02130
- J-GLOBAL: J22.211I
